histamine
Type: metabolite

Targets:
carbonic anhydrase 1 [CA1] (activator, activation; human; KA of 2100 nM.; PMID 30928874)
carbonic anhydrase 5A [CA5A] (activator, activation; human; KA 10 nM.; PMID 30928874)
carbonic anhydrase 7 [CA7] (activator, activation; human; KA 37500 nM.; PMID 30928874)
H1 receptor [HRH1] (agonist, full agonist; pKi 4.7-5.9; human; PMID 7925364, 12065734, 16394198, 12626648, 15206929)
H2 receptor [Hrh2] (agonist, full agonist; pKi 3.8; rat; PMID 9384502)
H3 receptor [Hrh3] (agonist, full agonist; pKi 7.1-7.8; mouse; PMID 12706455, 15341517)
H3 receptor [HRH3] (agonist, full agonist; pKi 7.8-8.3; human; PMID 10869375, 11284713, 11090094, 12393057, 11179434, 14640553)
H3 receptor [Hrh3] (agonist, full agonist; pKi 7.2-7.9; rat; PMID 10869375, 11162480, 11090094)
H4 receptor [Hrh4] (agonist, full agonist; pKi 7.2; rat; PMID 11561071)
H4 receptor [HRH4] (agonist, full agonist; pKi 7.8-8.3; human; PMID 11179434, 11561071, 11181941, 11179436, 15947036, 16432504, 15454206)
H4 receptor [Hrh4] (agonist, full agonist; pKi 7.4; mouse; PMID 11561071)